Isogloboside SO3-Gal-iGb4Cer (d18:1(4E))
========================================

SwissLipids class SLM:000758289.
Synonyms: SO3-3beta-D-Gal-(1->3)-beta-D-GalNAc-(1->3)-alpha-D-Gal-(1->3)-beta-D-Gal-(1->4)-beta-D-Glc-(1<->1')-ceramide(d18:1(4E))
Parent class: Isogloboside SO3-Gal-iGb4Cer
Formula: C51H88N2O31SR
SMILES: O([C@@H]1[C@H](O[C@@H](OC[C@@H]([C@@H](/C=C/CCCCCCCCCCCCC)O)NC(=O)*)[C@@H]([C@H]1O)O)CO)[C@@H]2O[C@@H]([C@@H]([C@@H]([C@H]2O)O[C@H]3O[C@@H]([C@@H]([C@@H]([C@H]3O)O[C@H]4[C@@H]([C@H]([C@H]([C@@H](CO)O4)O)O[C@H]5[C@@H]([C@H]([C@H]([C@@H](CO)O5)O)OS(=O)(=O)[O-])O)NC(C)=O)O)CO)O)CO
ChEBI: CHEBI:141166
Lipid structures in the class: 85